Target: THOC2
Organism: Homo sapiens
Identifier: Q8NI27
Protein name: THO complex subunit 2

Regulation collected from pathway and interaction resources:
AR (Androgen receptor) regulates transcription of THOC2 [HTRIdb; PMID 20610535]
Binding partners, no direction known: CRK [DOMINO, SPIKE; PMID 17474147]

Intercellular roles and location: intracellular